NAD+ + 3,4-Dihydroxy-phenyl-ethyleneglycol = NADH + 3,4-Dihydroxy-mandelaldehyde ( Tyrosine metabolism )

Organism: Homo sapiens
Source: INOH (Pathway Commons 12) MI0032480

Steps:

Reaction 1: Oxidation/reduction
Reaction: 3,4-Dihydroxy-phenyl-ethyleneglycol + NAD+ <=> NADH + 3,4-Dihydroxy-mandelaldehyde
Compartment: cell
Catalyst: ADH1C | ADH1A | ADH5 | ADH1B | ADHFE1 | ADH4 | ADH6 | ADH7

Genes (8): ADH1A, ADH1B, ADH1C, ADH4, ADH5, ADH6, ADH7, ADHFE1